An enzyme

## Reaction
  1-phosphatidyl-1D-myo-inositol 3-phosphate + H2O = 1-phosphatidyl-1D-myo-inositol + phosphate

## Reactions in KEGG
  D-myo-Inositol 1,3-bisphosphate + H2O <=> Inositol 1-phosphate + Orthophosphate (R03330)
  1-Phosphatidyl-1D-myo-inositol 3,4-bisphosphate + H2O <=> 1-Phosphatidyl-1D-myo-inositol 4-phosphate + Orthophosphate (R06875)
  1-Phosphatidyl-1D-myo-inositol 3-phosphate + H2O <=> 1-Phosphatidyl-D-myo-inositol + Orthophosphate (R03363)

## Substrates
  1-phosphatidyl-1D-myo-inositol 3-phosphate; H2O

## Products
  1-phosphatidyl-1D-myo-inositol; phosphate

## Pathways
  Inositol phosphate metabolism (map00562)
  Metabolic pathways (map01100)

This enzyme is phosphatidylinositol-3-phosphatase.
EC 3.1.3.64
Class: Hydrolases > Acting on ester bonds > Phosphoric-monoester hydrolases
Systematic name: 1-phosphatidyl-1D-myo-inositol-3-phosphate 3-phosphohydrolase
Also called: inositol-1,3-bisphosphate 3-phosphatase; inositol 1,3-bisphosphate phosphatase; inositol-polyphosphate 3-phosphatase; D-myo-inositol-1,3-bisphosphate 3-phosphohydrolase; phosphatidyl-3-phosphate 3-phosphohydrolase

## Comment
  This enzyme still works when the 2,3-bis(acyloxy)propyl group is removed, i.e., it hydrolyses Ins(1,3)P2 to Ins-1-P.

## Orthologs
  myotubularin-related protein 14 (MTMR14, K18086): human MTMR14
  myotubularin (MTM1, K01108): human MTM1
  myotubularin-related protein 3/4 (MTMR3_4, ZFYVE10_11, K18082): human MTMR3, MTMR4
  phosphatidylinositol-3-phosphatase (sapM, K21302)
  myotubularin-related protein 1/2 (MTMR1_2, K18081): human MTMR1, MTMR2; Arabidopsis MTM1, MTM2
  myotubularin-related protein 6/7/8 (MTMR6_7_8, K18083): human MTMR8, MTMR6, MTMR7; budding yeast YMR1

## History
  EC 3.1.3.64 created 1992, [EC 3.1.3.65 created 1992, incorporated 2002], modified 2002]

## References
  Lips DL and Majerus PW. The discovery of a 3-phosphomonoesterase that hydrolyzes phosphatidylinositol 3-phosphate in NIH 3T3 cells. J Biol Chem 264:19911-5 (1989) PMID:2555336
  Caldwell KK et al. Isolation and characterization of two 3-phosphatases that hydrolyze both phosphatidylinositol 3-phosphate and inositol 1,3-bisphosphate. J Biol Chem 266:18378-86 (1991) PMID:1655747
